Reaction: NADH (MNXM10) + a 2,3,4-saturated 3-oxoacyl-CoA (MNXM728002) = a 4-saturated-(3S)-3-hydroxyacyl-CoA (MNXM729188) + NAD(+) (MNXM8)
Not balanced or not checked.

The same reaction in each source database:
- MetaCyc: a 2,3,4-saturated (3S)-3-hydroxyacyl-CoA + NAD+ <=> a 2,3,4-saturated 3-oxoacyl-CoA + NADH + H+

Names: 3-hydroxyacyl-CoA dehydrogenase
EC numbers: 1.1.1.35 (3-hydroxyacyl-CoA dehydrogenase)
Source identifiers: MetaCyc OHACYL-COA-DEHYDROG-RXN
MetaNetX MNXR145166
